NrdR regulon
Azospirillum sp. B510, RegPrecise 3

Biological process: Deoxyribonucleotide biosynthesis
Effector: Deoxyribonucleotides
Regulator family: NrdR
Regulator locus tag: AZL_010100
Regulog: NrdR - Rhodospirillales
Regulator type: Transcription factor
Regulation mode: repressor
Size: 1 genes in 1 operons
Method: comparative genomics reconstruction; positions are relative to the first gene's start codon

Regulated operons:
Operon nrdJ
  Site: CCACAATATCTAGCAG at -270 (score 4.4)
  nrdJ (AZL_002950): Ribonucleotide reductase of class II (coenzyme B12-dependent) (EC 1.17.4.1)
